EC 5.4.3.7: leucine 2,3-aminomutase (BRENDA)
Reaction: (2S)-alpha-leucine = (3R)-beta-leucine
Class: Isomerases > Intramolecular transferases > Transferring amino groups
Synonyms: Aminomutase, leucine 2,3-, LAM
BRENDA pathways: leucine metabolism
MetaCyc pathways: L-leucine degradation II

Protein:
- Chlorocebus aethiops, Clostridium cochlearium, Clostridium sporogenes, Homo sapiens, Macaca mulatta, no activity in Canis familiaris, Ovis aries, Rattus norvegicus, Phaseolus vulgaris, Solanum tuberosum, Cyberlindnera jadinii, Andrographis paniculata, Gallus gallus, Lolium sp., Mammalia, Spinacia oleracea [Poston 1976, Poston 1977, Poston 1978, Poston 1979, Poston 1980, Freer 1981, Poston 1984, Ward 1988, Poston 1986, Poston 1988, Aberhart 1988, Stabler 1988]
- no activity detected in rat liver homogenate; Rattus norvegicus [Aberhart 1988]
- no activity in chicken liver; Gallus gallus [Poston 1976]

Natural substrates and products:
- alpha-Leu -> ?; Rattus norvegicus [Poston 1976]
- alpha-Leu -> ? (initial step in beta-keto pathway of Leu metabolism); Rattus norvegicus [Poston 1984]
- alpha-Leu -> ? (initial step in the fermentation of Leu to acetate); Clostridium sporogenes [Poston 1976]
- beta-Leu -> ? (enzyme is involved in the synthesis of Leu from Val catabolites); Rattus norvegicus, Homo sapiens [Poston 1980, Poston 1986]

Substrates and products:
- alpha-Leu -> beta-Leu; Gallus gallus, Homo sapiens, Rattus norvegicus, Ovis aries, Macaca mulatta, Chlorocebus aethiops, Clostridium cochlearium, Solanum tuberosum, Cyberlindnera jadinii, Andrographis paniculata, Lolium sp., Mammalia, Spinacia oleracea, Clostridium sporogenes [Poston 1976, Poston 1978, Poston 1979, Poston 1980, Poston 1984, Ward 1988, Poston 1986, Poston 1988]
- alpha-Leu -> beta-Leu ((2S)-alpha-Leu; product: (3R)-beta-Leu); Andrographis paniculata [Freer 1981]
- alpha-Leu -> beta-Leu (r); Phaseolus vulgaris, Clostridium sporogenes [Poston 1977, Poston 1986]
- alpha-Leu -> beta-Leu (r; product: i.e. 3-amino-4-methylpentanoate); Clostridium sporogenes [Poston 1976]

Cofactors:
- Cobalamin (dependent on); Rattus norvegicus [Poston 1980]
- Cobalamin (not dependent on); Andrographis paniculata [Freer 1981, Poston 1986]
- Cobalamin (stimulates); Cyberlindnera jadinii [Poston 1979]
- cobamide (i.e. adenosylcobalamin, required); Clostridium sporogenes [Poston 1986]

Activators (+):
- pyridoxal phosphate (slight stimulation); Mammalia [Poston 1988]

Inhibitors (-):
- Intrinsic factors; Clostridium sporogenes, Phaseolus vulgaris, Solanum tuberosum [Poston 1976, Poston 1977, Poston 1978]

Localisation:
- cytosol (in liver); Rattus norvegicus [Poston 1980, Poston 1986, Poston 1988]
- mitochondrion (activity is 100fold lower than in cytosol of liver); Rattus norvegicus [Poston 1986]

Source tissue:
- no activity in erythrocytes; Homo sapiens [Poston 1988]
- brain; Rattus norvegicus [Poston 1980, Poston 1984, Poston 1986]
- cardiac muscle (high activity); Rattus norvegicus [Poston 1980]
- hair root; Mammalia [Poston 1988]
- heart; Rattus norvegicus [Poston 1984, Poston 1986, Poston 1988]
- kidney; Rattus norvegicus, Gallus gallus [Poston 1980, Poston 1984, Ward 1988, Poston 1986, Poston 1988]
- leukocyte; Homo sapiens [Poston 1976, Poston 1988]
- liver; Homo sapiens, Ovis aries, Macaca mulatta, Chlorocebus aethiops, Rattus norvegicus [Poston 1976, Poston 1980, Poston 1984, Poston 1986, Poston 1988]
- liver (no activity detected); Gallus gallus, Rattus norvegicus [Poston 1976, Ward 1988, Aberhart 1988]
- pancreas (trace amounts detected); Gallus gallus [Ward 1988]
- seedling; Phaseolus vulgaris [Poston 1977]
- skeletal muscle (high activity); Rattus norvegicus [Poston 1980, Poston 1986]
- small intestine (very low activity); Rattus norvegicus [Poston 1980, Poston 1986]
- testis; Rattus norvegicus [Poston 1984, Poston 1988]
- tissue culture; Andrographis paniculata [Freer 1981]
- tuber; Solanum tuberosum [Poston 1978]

Thermal stability:
- 60 °C (10 min stable, enzyme in crude extract); Clostridium sporogenes [Poston 1986]

Stability:
- enzyme in crude extract is stable to freezing and thawing; Clostridium sporogenes [Poston 1986]

Storage:
- -20°C, enzyme in tissue extract is stable for several months; Mammalia [Poston 1988]

Application:
- analysis (separation by high-performance liquid chromatography of alpha-amino acids and beta-amino acids and the application to the assay of leucine 2,3-aminomutase); Mammalia [Aberhart 1988]

Organism:
- no activity detected in rat liver using capilarry gas chromatography-mass spectrometry; Rattus norvegicus [Stabler 1988]

References:
[Poston 1976] Poston, J.M. Leucine 2,3-aminomutase, an enzyme of leucine catabolism (1976), J. Biol. Chem., 251, 1859-1863.
[Poston 1977] Poston, J.M. Leucine 2,3-aminomutase: a cobalamin-dependent enzyme present in bean seedlings (1977), Science, 195, 301-302.
[Poston 1978] Poston, J.M. Coenzyme B12-dependent enzymes in potatoes: leucine 2,3-aminomutase and methylmalonyl-CoA mutase (1978), Phytochemistry, 17, 401-402.
[Poston 1979] Poston, J.M.; Hemmings, B.A. Cobalamins and cobalamin-dependent enzymes in Candida utilis (1979), J. Bacteriol., 140, 1013-1016.
[Poston 1980] Poston, J.M. Distribution of leucine 2,3-aminomutase activity in various organs of the rat and in subcellular organelles of rat liver (1980), Biochem. Biophys. Res. Commun., 96, 838-843.
[Freer 1981] Freer, I.; Pedrocchi-Fantoni, G.; Picken, D.J.; Overton, K.H. Stereochemistry of the leucine 2,3-aminomutase from tissue cultures of Andrographis paniculata (1981), J. Chem. Soc. Chem. Commun., 1981, 80-84.
[Poston 1984] Poston, J.M. The relative carbon flux through the alpha- and the beta- keto pathways of leucine metabolism (1984), J. Biol. Chem., 259, 2059-2061.
[Ward 1988] Ward, N.E.; Jones, J.; Maurice, D.V. Essential role of adenosylcobalamin in leucine synthesis from beta-leucine in the domestic chicken (1988), J. Nutr., 118, 159-164.
[Poston 1986] Poston, J.M. beta-Leucine and the beta-keto pathway of leucine metabolism (1986), Adv. Enzymol. Relat. Areas Mol. Biol., 58, 173-189.
[Poston 1988] Poston, J.M. Assay of leucine 2,3-aminomutase (1988), Methods Enzymol., 166, 130-135.
[Aberhart 1988] Aberhart, D.J. Separation by high-performance liquid chromatography of alpha- and beta-amino acids: application to assays of lysine 2,3-aminomutase and leucine 2,3-aminomutase (1988), Anal. Biochem., 169, 350-355.
[Stabler 1988] Stabler, S.P.; Lindenbaum, J.; Allen, R.H. Failure to detect beta-leucine in human blood or leucine 2,3-aminomutase in rat liver using capillary gas chromatography-mass spectrometry (1988), J. Biol. Chem., 263, 5581-5588.